Organism: Influenza A virus (A/chicken/Scotland/1959(H5N1))
EC: 3.2.1.18
Specific function: Catalyzes the removal of terminal sialic acid residues from viral and cellular glycoconjugates. Cleaves off the terminal sialic acids on the glycosylated HA during virus budding to facilitate virus release. Additionally helps virus spread through the circulation by further removing sialic acids from the cell surface. These cleavages prevent self-aggregation and ensure the efficient spread of the progeny virus from cell to cell. Otherwise, infection would be limited to one round of replication. Described as a receptor-destroying enzyme because it cleaves a terminal sialic acid from the cellular receptors. May facilitate viral invasion of the upper airways by cleaving the sialic acid moieties on the mucin of the airway epithelial cells. Likely to plays a role in the budding process through its association with lipid rafts during intracellular transport. May additionally display a raft-association independent effect on budding. Plays a role in the determination of host range restriction on replication and virulence. Sialidase activity in late endosome/lysosome traffic seems to enhance virus replication.
Domains: Neur (PF00064)

Gene Ontology:
Biological process: viral budding from plasma membrane; carbohydrate metabolic process
Cellular component: virion membrane; host cell plasma membrane; integral to membrane
Molecular function: exo-alpha-(2->8)-sialidase activity; exo-alpha-(2->6)-sialidase activity; exo-alpha-(2->3)-sialidase activity; metal ion binding

References:
PMID 16439620, PMID 16192481, PMID 15567494, PMID 15744059

Protein: Neuraminidase (gene NA, UniProt Q710U6, HMDBP14291)